Relations of Homo sapiens PIGA in HumanCyc, through Pathway Commons
The pairs below are inferred automatically from reactions and complexes. Any citations are for those, not for the pair itself.

PIGA catalyses a step that follows the step catalysed by CDIPT [PMID 2425833, 7680492, 8110188, 8193350, 8407896, 8806613 and 11 more]; MTMR14 [PMID 8900170, 9463366, 10944123, 16162815, 17008356, 19590496 and 2 more]; MTMR3 [PMID 8900170, 9463366, 10944123, 11676921, 16162815, 19590496 and 2 more]; PTEN [PMID 9593664]; SACM1L [PMID 8900170, 9463366, 10944123, 14527956, 16162815]; SLC35A3; SLC35B4; SLC35D2 [PMID 7680492, 8193350, 8407896, 8806613, 9325057, 9463366 and 7 more]; UAP1 [PMID 7680492, 8025165, 8193350, 8407896, 8806613, 8900170 and 11 more].
PIGA catalyses a step that precedes the step catalysed by NME1 [PMID 7680492, 8193350, 8407896, 8806613, 9325057, 9463366 and 6 more]; NME2 [PMID 7680492, 8193350, 8407896, 8806613, 9325057, 9463366 and 6 more]; NME2P1; NME3 [PMID 7680492, 8193350, 8407896, 8806613, 9325057, 9463366 and 5 more]; NME4 [PMID 9098850]; NME5; NME6 [PMID 7680492, 8193350, 8407896, 8806613, 9325057, 9463366 and 5 more]; NME7; PIGL [PMID 7680492, 8193350, 8407896, 8806613, 8900170, 9325057 and 11 more]; RRM1 [PMID 7680492, 8193350, 8407896, 8806613, 9325057, 9463366 and 7 more]; RRM2 [PMID 7680492, 8193350, 8407896, 8806613, 9325057, 9463366 and 7 more]; RRM2B.
PIGA controls consumption of UDP-N-acetyl-alpha-D-glucosamine(2-) [PMID 7680492, 8193350, 8407896, 8806613, 8900170, 9325057 and 8 more]; a 1-phosphatidyl-1D-myo-inositol.
PIGA controls production of 6-(N-acetyl-alpha-D-glucosaminyl)-1-phosphatidyl-1D-myo-inositol; UDP(3-) [PMID 7680492, 8193350, 8407896, 8806613, 8900170, 9325057 and 8 more].
PIGA is in a complex with PIGC [PMID 9463366, 10944123, 14681455, 16162815, 32156170]; PIGH [PMID 9463366, 10944123, 14681455, 16162815, 32156170]; PIGP [PMID 10944123, 14681455, 16162815, 32156170]; PIGQ [PMID 9463366, 10944123, 14681455, 16162815, 32156170]; PIGY [PMID 10944123, 14681455, 16162815, 32156170].